Reaction: H2O + NADP+ + Methylglyoxal <-> Pyruvate + H+ + NADPH (SABIO-RK)

Capra hircus: 2-oxoaldehyde dehydrogenase (NADP+) (EC 1.2.1.49).
  - Methylglyoxal + NADP+ + H2O => Pyruvate + NADPH + H+; rate law Michaelis-Menten; pH 8.6; Km(Methylglyoxal) 0.0004 M, Vmax 4.333e-05 katal g^-1, concentration(NADP+) 0.0005 M
  - Methylglyoxal + H2O + NADP+ => H+ + Pyruvate + NADPH; rate law Michaelis-Menten; pH 8.6; Km(NADP+) 4e-05 M, concentration(Methylglyoxal) 0.004 M, Vmax 4.333e-05 katal g^-1
Capra hircus: 2-oxoaldehyde dehydrogenase (NADP+) (EC 1.2.1.49). Source: On the interaction of nucleotides and glycolytic intermediates with NAD-linked alpha-ketoaldehyde dehydrogenase (PMID 7107626).
  - NADP+ + H2O + Methylglyoxal => NADPH + Pyruvate + H+; tissue liver; pH 8.6; concentration(Methylglyoxal) 0.004 M, concentration(NADP+) 0 to 0.0002 M, Km(NADP+) 4e-05 M
Escherichia coli: aminobutyraldehyde dehydrogenase (EC 1.2.1.19), patD (P77674). Source: Crystal structure and kinetics identify Escherichia coli YdcW gene product as a medium-chain aldehyde dehydrogenase (PMID 15381418).
  - Methylglyoxal + NADP+ + H2O => Pyruvate + H+ + NADPH; recombinant; pH 7.7, 22 °C; concentration(Methylglyoxal) 0 to 0.1 M, concentration(unknown compound) 5e-07 to 1e-06 M, Vmax/Km(Methylglyoxal) 1.667 M^-1 s^-1, Vmax 0.01333 ± 0.001667 s^-1, Km(Methylglyoxal) 0.009 ± 0.0016 M, concentration(NADP+) 0.0005 M
Homo sapiens: 2-oxoaldehyde dehydrogenase (NADP+) (EC 1.2.1.49). Source: Methylglyoxal metabolism and diabetic complications: roles of aldose reductase, glyoxalase-I, betaine aldehyde dehydrogenase and 2-oxoaldehyde dehydrogenase (PMID 12604221).
  - NADP+ + Methylglyoxal + H2O => Pyruvate + NADPH + H+; tissue liver; activated by 2-Amino-1-propanol; rate law Michaelis-Menten; pH 9.5; concentration(2-Amino-1-propanol) 0.01 M, Km(Methylglyoxal) 0.00026 M, concentration(NADP+) 0.0005 M, concentration(Methylglyoxal) 0.0001 to 0.0028 M
  - H2O + NADP+ + Methylglyoxal => NADPH + H+ + Pyruvate; tissue liver; activated by 2-Amino-1-propanol; rate law Michaelis-Menten; pH 9.5; Km(2-Amino-1-propanol) 0.0051 M, concentration(Methylglyoxal) 0.005 M, concentration(NADP+) 0.0005 M, concentration(2-Amino-1-propanol) 0.002 to 0.05 M
Ovis aries: 2-oxoaldehyde dehydrogenase (NAD+) (EC 1.2.1.23). Source: Some observations on the NADP+-linked oxidation of methylglyoxal catalysed by 2-Oxoaldehyde dehydrogenase (PMID 6014).
  - H2O + NADP+ + Methylglyoxal => H+ + Pyruvate + NADPH; tissue liver; activated by L-2-Aminopropan-1-ol; rate law Michaelis-Menten; pH 9.3, 25 °C; concentration(unknown compound) 0.0333 mg/ml, concentration(NADP+) 0.0001 M, concentration(L-2-Aminopropan-1-ol) 0.01 to 0.16 M, concentration(Methylglyoxal) 0.005 M, Vmax 7.5e-06 mol s^-1 g^-1, Km(L-2-Aminopropan-1-ol) 0.083 M
  - H2O + Methylglyoxal + NADP+ => Pyruvate + H+ + NADPH; tissue liver; activated by L-2-Aminopropan-1-ol; rate law Michaelis-Menten; pH 9.3, 25 °C; Km(Methylglyoxal) 0.00083 M, concentration(unknown compound) 0.0333 mg/ml, Vmax 3.083e-06 mol s^-1 g^-1, concentration(L-2-Aminopropan-1-ol) 0.04 M, concentration(NADP+) 0.0001 M, concentration(Methylglyoxal) 0.0003 to 0.005 M
  - Methylglyoxal + H2O + NADP+ => NADPH + Pyruvate + H+; tissue liver; activated by L-2-Aminopropan-1-ol; rate law Michaelis-Menten; pH 9.3, 25 °C; concentration(unknown compound) 0.0333 mg/ml, Vmax 4e-06 mol s^-1 g^-1, concentration(NADP+) 0 to 0.0001 M, Km(NADP+) 4.5e-06 M, concentration(Methylglyoxal) 0.005 M, concentration(L-2-Aminopropan-1-ol) 0.04 M
Ovis aries: 2-oxoaldehyde dehydrogenase (NADP+) (EC 1.2.1.49). Source: Alpha-keto aldehyde dehydrogenase, an enzyme that catalyzes the enzymic oxidation of methylglyoxal to pyruvate (PMID 4383524).
  - NADP+ + H2O + Methylglyoxal => NADPH + Pyruvate + H+; tissue liver; rate law Michaelis-Menten; pH 8.5, 30 °C; concentration(Methylglyoxal) 0 to 0.005 M, Km(Methylglyoxal) 0.00012 to 0.0004 M, concentration(NADP+) 0.00052 M, concentration(unknown compound) 0.012 mg/ml, Vmax 3.833e-06 mol s^-1 g^-1
  - H2O + NADP+ + Methylglyoxal => NADPH + H+ + Pyruvate; tissue liver; rate law Michaelis-Menten; pH 8.5, 30 °C; concentration(NADP+) 0 to 0.00052 M, concentration(unknown compound) 0.01 mg/ml, Vmax 3.833e-06 mol s^-1 g^-1, concentration(Methylglyoxal) 0.0046 M, Km(NADP+) 2.4e-05 to 4.3e-05 M
  - Methylglyoxal + NADP+ + H2O => H+ + NADPH + Pyruvate; tissue liver; rate law Michaelis-Menten; pH 8.5, 30 °C; Vmax 2.667e-07 mol s^-1 g^-1, Km(NADP+) 2.35e-05 M, concentration(Methylglyoxal) 0.0046 M, concentration(NADP+) 3.4e-05 to 0.00052 M, concentration(unknown compound) 0.1 mg/ml
  - Methylglyoxal + H2O + NADP+ => Pyruvate + H+ + NADPH; tissue liver; rate law Michaelis-Menten; pH 8.5, 30 °C; Km(Methylglyoxal) 0.0004 M, concentration(unknown compound) 0.1 mg/ml, Vmax 1.583e-06 mol s^-1 g^-1, concentration(Methylglyoxal) 0.0008 to 0.004 M, concentration(NADP+) 0.00052 M
Rattus norvegicus: 2-oxoaldehyde dehydrogenase (NADP+) (EC 1.2.1.49). Source: Purification and characterization of 2-oxoaldehyde dehydrogenase from rat liver (PMID 20958).
  - H2O + Methylglyoxal + NADP+ => Pyruvate + NADPH + H+; tissue liver; activated by L-Serine methyl ester; rate law Michaelis-Menten; pH 8.5, 25 °C; concentration(NADP+) 0.0005 M, Vmax 0.0001208 katal g^-1, concentration(L-Serine methyl ester) 0.016 M, Km(Methylglyoxal) 0.0008 M
  - H2O + Methylglyoxal + NADP+ => H+ + Pyruvate + NADPH; tissue liver; activated by L-Serine methyl ester; rate law Michaelis-Menten; pH 8.5, 25 °C; concentration(Methylglyoxal) 0.005 M, concentration(L-Serine methyl ester) 0.016 M, Km(NADP+) 0.00014 M, Vmax 0.0001208 katal g^-1
  - H2O + Methylglyoxal + NADP+ => Pyruvate + H+ + NADPH; tissue liver; activated by L-Serine methyl ester; rate law Michaelis-Menten; pH 8.5, 25 °C; Vmax 0.0001208 katal g^-1, concentration(NADP+) 0.0005 M, concentration(Methylglyoxal) 0.005 M, Km(L-Serine methyl ester) 0.008 M